# aPKC-PAR-6-PAR-3 cell polarity complex

Organism: Canis lupus familiaris
Source: CORUM
Cell line: epithelium
Purification: anti bait coimmunoprecipitation
Reference: PMID 16638806

This study suggests that the suppression of apical PAR-3-aPKC-PAR-6 complex activity by mLgl is mediated through the suppression of the interaction of the aPKC-PAR-6 complex with PAR-3 or Cdc42.

Subunits (3):
- PRKCI (protein kinase C iota): Protein kinase C
- PARD3 (par-3 family cell polarity regulator): Par-3 family cell polarity regulator
- PARD6B (par-6 family cell polarity regulator beta): Par-6 family cell polarity regulator beta

Functions: anisotropic cell growth; axis specification; cell-cell junction assembly; cell junction
